PPR1 (SGD:S000004004)
Organism: Saccharomyces cerevisiae S288C
Type: Gene Ontology causal activity model

Annotated activities:
- PPR1 has DNA-binding transcription factor activity, RNA polymerase II-specific [direct assay: PMID 9858611]
- PPR1 acts in positive regulation of pyrimidine nucleotide biosynthetic process [mutant phenotype: PMID 24189721]
- PPR1 acts in positive regulation of transcription by RNA polymerase II [direct assay: PMID 2204810]
- PPR1 has sequence-specific DNA binding [direct assay: PMID 7958913]
- PPR1 has zinc ion binding [direct assay: PMID 7843415]
Other statements:
- PPR1 (located in nucleus) [curator inference: PMID 9858611]